# ywqL

Organism: Bacillus subtilis 168
Source: DBTBS 4.1

Genes
Genes Synonyms Direction Genome position Function COG ID
ywqL
- 3724420..3725136 COG1515L

Operon evidence: Genome analysis; downstream gene is on the opposite strand
Reference: Presecan E, et al. (1997), Genbank Z92952

Promoters

No Data

Terminator

Terminator sequence Absolute position Position from stop codon Free energy [kcal/mol] Downstream of
TGTAACACTTGGGGCTCTAAGTCATCAAGTGTTTTTTTTGTATGTG
     >>>>>>>>>>>   <<<<<<<<<<<<
3724394..3724419
1..26
-12.4
ywqL
